A compound

Reactions:
* S-Adenosyl-L-methionine + tRNA 7-aminomethyl-7-carbaguanine <=> L-Methionine + Adenine + this compound (R10220, EC 2.4.99.17)
* tRNA queuine + Acceptor + H2O <=> this compound + Reduced acceptor (R12500, EC 1.17.99.6)

This compound is Epoxyqueuosine in tRNA.
KEGG compound C19647
